Automatic matches of the figure's words to Homo sapiens gene names (unchecked): AGBL1, AGBL3, LPCAT3, CD46, CR1, C3, CAPG, AGBL2, CD55, PLG, FH

Caption: Regulation of the alternative pathway. (A) FH as a master regulator of C3b in the fluid phase and on the cell surface. FH binds to C3b in fluid phase preventing novel convertase formation. FH may bind to C3b and GAGs on the cell surface and the architecture of the complex depends on the level of activation of the cell and the density of deposited C3 fragments. Resting cells have only a few C3b molecules that are deposited and FH binds to them with the regulatory domains CCP1-4. CCP7 and CCP20 interact with GAG on the membrane. Alternately, CCP19 may bind to the TED domain of C3b allowing CCP20 to interact with GAGs. If the cell is activated and C3b and C3d (or two C3b molecules) are deposited in close proximity, FH may bind to two of these molecules, allowing GAG binding by CCP20. (B) On resting cells, C3b will immediately be inactivated to iC3b by the action of FI and the assistance of cofactors (FH, MCP, CR1). iC3b cannot bind FB and forms C3 convertases. Only the cofactor CR1 allows FI to execute a second cleavage generating C3c (released in the fluid phase) and C3dg, which remains bound to the cell. C3dg is rapidly transformed to C3d by tissue proteases. (C) If the host cell is activated, the complement control will not be sufficient to prevent any complement deposition and C3 convertases could be formed. To avoid cell damage, these convertases need to be dissociated. Multiple complement regulators such as DAF, CR1, and FH decay the C3bBb complex formed on host cells. Remaining C3b will be inactivated by FI, using FH, MCP, or CR1.
Paper: Complement System Part I – Molecular Mechanisms of Activation and Regulation. Nicolas S. Merle, et al. Front Immunol. 2015;6:262. PMC4451739, F9
Pathway figure: Regulation of the alternative pathway
